Origin of Notch signalling pathway components in Unikonta (modified from [])
Origin and evolution of the Notch signalling pathway: an overview from eukaryotic genomes. Eve Gazave, et al. BMC Evol Biol. 2009;9:249-249. PMC2770060, F4

Origin of Notch signalling pathway components in Unikonta (modified from []). Each colour represents the origin (see figure inset for the colour code) of the gene inferred from our study on the basis of the phylogenetic hypothesis proposed in [,].
